GPC5
Organism: Homo sapiens
Identifier: P78333
Protein name: Glypican-5

Regulation collected from pathway and interaction resources:
PTCH1 (Protein patched homolog 1) acts on GPC5 [Cellinker; PMID 21339334]
SHH (Sonic hedgehog protein) acts on GPC5 [CellTalkDB, Cellinker, EMBRACE, Fantom5, Ramilowski2015, STRING, connectomeDB2020, iTALK; PMID 21339334]
AR (Androgen receptor) regulates transcription of GPC5 [HTRIdb; PMID 20610535]
hsa-miR-297 targets the mRNA of GPC5 [miRTarBase; PMID 27554041]

Intercellular roles and location: adhesion, cell adhesion, cell surface, extracellular, intracellular, ligand regulator, plasma membrane, plasma membrane peripheral, receptor, receptor regulator, secreted, transmembrane